Interplay between obesity, sex hormone metabolism, inflammation, and melanoma progression
The Effect of Body Mass Index on Melanoma Biology, Immunotherapy Efficacy, and Clinical Outcomes: A Narrative Review. Jente Jansen, et al. Int J Mol Sci. 2024 Jun;25(12). PMC11204248, F4

Interplay between obesity, sex hormone metabolism, inflammation, and melanoma progression. The enzyme aromatase converts androgens into estrogens, consequently activating the G protein-coupled estrogen receptor (GPER) signaling pathway. Activation of this pathway has been shown to suppress melanoma cell proliferation and enhance the efficacy of immune checkpoint inhibitors (ICI). Abbreviations: CYP19, cytochrome P450 family 19; GPER, G protein-coupled estrogen receptor; LR, leptin receptor; FATPs, fatty acid transporter proteins; FA, fatty acid; CyR, cytokine receptor; JAK, Janus kinase; STAT, signal transducer and activator of transcription; cAMP, cyclic adenosine 3′,5′-monophophate; MyC, MyC proto-oncogene; MAP2K, mitogen-activated protein kinase kinase; IL-1, interleukin 1; IL-6, interleukin-6; IL-18, interleukin-18; TNF-α, tumor necrosis factor alpha. Arrows: ⬆, increase; ➡, stimulates; dashed line, influences; ⊣, inhibits. Adapted from Roccuzzo et al. [21]. Created with Biorender

Text mining of the figure suggests these Homo sapiens genes: GPER1, CYP19A1, IL1B, IL6, IL18, JAK1, JAK2, JAK3, TYK2, SOAT1, STAT1, STAT2, STAT3, STAT4, STAT6, STAT5A, STAT5B, MAP2K3, MAP2K4, MAP2K5, MAP2K6, MAP2K7, MAP2K1, MAP2K2, CAMP
